4-pregnen-20,21-diol-3-one + NAD(+) = 21-hydroxyprogesterone + NADH + H(+)
Rhea reaction RHEA:47716

Participants:
- 4-pregnen-20,21-diol-3-one: CHEBI:87841; formula C21H32O3, charge 0; SMILES C[C@]12CC[C@H]3[C@@H](CCC4=CC(=O)CC[C@@]43C)[C@@H]1CC[C@@H]2C(O)CO
- NAD(+) [NAD(1−)]: CHEBI:57540; formula C21H26N7O14P2, charge -1; SMILES NC(=O)c1ccc[n+]([C@@H]2O[C@H](COP(=O)([O-])OP(=O)([O-])OC[C@H]3O[C@@H](n4cnc5c(N)ncnc54)[C@H](O)[C@@H]3O)[C@@H](O)[C@H]2O)c1
- 21-hydroxyprogesterone [11-deoxycorticosterone]: CHEBI:16973; formula C21H30O3, charge 0; SMILES C[C@]12CC[C@H]3[C@@H](CCC4=CC(=O)CC[C@@]43C)[C@@H]1CC[C@@H]2C(=O)CO
- NADH [NADH(2−)]: CHEBI:57945; formula C21H27N7O14P2, charge -2; SMILES NC(=O)C1=CN([C@@H]2O[C@H](COP(=O)([O-])OP(=O)([O-])OC[C@H]3O[C@@H](n4cnc5c(N)ncnc54)[C@H](O)[C@@H]3O)[C@@H](O)[C@H]2O)C=CC1
- H(+) [hydron]: CHEBI:15378; formula H, charge 1; SMILES [H+]
Reaction SMILES (left to right): [H][C@@]12CCC3=CC(=O)CC[C@]3(C)[C@@]1([H])CC[C@@]1(C)[C@@]2([H])CC[C@]1([H])C(O)CO.NC(=O)C1=CC=C[N+]([C@@H]2O[C@H](COP(=O)([O-])OP(=O)([O-])OC[C@H]3O[C@@H](N4C=NC5=C4N=CN=C5N)[C@H](O)[C@@H]3O)[C@@H](O)[C@H]2O)=C1>>[H][C@@]12CCC3=CC(=O)CC[C@]3(C)[C@@]1([H])CC[C@@]1(C)[C@@]2([H])CC[C@]1([H])C(=O)CO.NC(=O)C1=CN([C@@H]2O[C@H](COP(=O)([O-])OP(=O)([O-])OC[C@H]3O[C@@H](N4C=NC5=C4N=CN=C5N)[C@H](O)[C@@H]3O)[C@@H](O)[C@H]2O)C=CC1.[H+]
Status: approved, chemically balanced.
Gene Ontology function: GO:0102635 11-deoxycorticosterone reductase activity
Cross-references: EcoCyc RXN-15607; MetaCyc RXN-15607

Enzymes curated in Swiss-Prot (1 proteins, 1 organisms):
- Escherichia coli (strain K12): kduD, 2-dehydro-3-deoxy-D-gluconate 5-dehydrogenase (P37769; experimental; PMID:24509771)

Literature: PMID:18035825, PMID:24509771
